Reaction: L-Lysine + Carbamoyl phosphate <-> Phosphate + L-Homocitrulline (SABIO-RK)

Escherichia coli: ornithine carbamoyltransferase (EC 2.1.3.3).
  - L-Lysine + Carbamoyl phosphate => L-Homocitrulline + Phosphate; pH 8.5, 37 °C; Km(L-Lysine) 0.0204 M, kcat 1.3 s^-1, concentration(Carbamoyl phosphate) 0.005 M, concentration(L-Lysine) 0.01 to 0.05 M
Pseudomonas syringae phaseolicola: ornithine carbamoyltransferase (EC 2.1.3.3). Source: Kinetic Analysis of the L-Ornithine transcarbamoylase from Pseudomonas savastanoi pv. phaseolicola That Is Resistant to the Transition State Analogue (R)-Ndelta-(N'-Sulfodiaminophosphinyl)-L-ornithine (PMID 15766270).
  - Carbamoyl phosphate + L-Lysine => L-Homocitrulline + Phosphate; pH 8.5, 37 °C; Km(L-Lysine) 0.025 M, kcat 0.0036 s^-1, concentration(Carbamoyl phosphate) 0.005 M, concentration(L-Lysine) 0.01 to 0.05 M
Rattus norvegicus: ornithine carbamoyltransferase (EC 2.1.3.3), Otc (P00481). Source: Ornithine transcarbamylase of rat liver (PMID 489581).
  - L-Lysine + Carbamoyl phosphate => Phosphate + L-Homocitrulline; tissue liver; rate law Michaelis-Menten; pH 7.65, 37 °C; Km(L-Lysine) 0.27 M, concentration(Carbamoyl phosphate) 0.005 M, concentration(unknown compound) 0.01 to 0.023 mg/ml
  - L-Lysine + Carbamoyl phosphate => Phosphate + L-Homocitrulline; tissue liver; rate law Michaelis-Menten; pH 8.78, 37 °C; Km(L-Lysine) 0.04 M, concentration(Carbamoyl phosphate) 0.005 M, concentration(unknown compound) 0.01 to 0.023 mg/ml